Organism: Thermoanaerobacter sp. (strain X514)

Member: D-alanine--D-alanine ligase, gene ddl (Teth514_0610), UniProt B0K485, EC 6.3.2.4
  2 D-alanine + ATP = D-alanyl-D-alanine + ADP + phosphate + H(+) [RHEA:11224]
  Cofactors: Mg(2+), Mn(2+)
  Location: Cytoplasm
  Function: Cell wall formation.
  Evidence for the pathway: by sequence model
Member: Phospho-N-acetylmuramoyl-pentapeptide-transferase, gene mraY (Teth514_2012), UniProt B0K3H3, EC 2.7.8.13
  UDP-N-acetyl-alpha-D-muramoyl-L-alanyl-gamma-D-glutamyl-meso-2,6-diaminopimeloyl-D-alanyl-D-alanine + di-trans,octa-cis-undecaprenyl phosphate = di-trans,octa-cis-undecaprenyl diphospho-N-acetyl-alpha-D-muramoyl-L-alanyl-D-glutamyl-meso-2,6-diaminopimeloyl-D-alanyl-D-alanine + UMP [RHEA:28386]
  Cofactors: Mg(2+)
  Location: Cell membrane; Multi-pass membrane protein
  Function: Catalyzes the initial step of the lipid cycle reactions in the biosynthesis of the cell wall peptidoglycan: transfers peptidoglycan precursor phospho-MurNAc-pentapeptide from UDP-MurNAc-pentapeptide onto the lipid carrier undecaprenyl phosphate, yielding undecaprenyl-pyrophosphoryl-MurNAc-pentapeptide, known as lipid I.
  Evidence for the pathway: by sequence model
Member: UDP-N-acetylmuramoylalanine--D-glutamate ligase, gene murD (Teth514_2011), UniProt B0K3H2, EC 6.3.2.9
  UDP-N-acetyl-alpha-D-muramoyl-L-alanine + D-glutamate + ATP = UDP-N-acetyl-alpha-D-muramoyl-L-alanyl-D-glutamate + ADP + phosphate + H(+) [RHEA:16429]
  Location: Cytoplasm
  Evidence for the pathway: by sequence model
Member: UDP-N-acetylglucosamine--N-acetylmuramyl-(pentapeptide) pyrophosphoryl-undecaprenol N-acetylglucosamine transferase, gene murG (Teth514_2009), UniProt B0K3H0, EC 2.4.1.227
  di-trans,octa-cis-undecaprenyl diphospho-N-acetyl-alpha-D-muramoyl-L-alanyl-D-glutamyl-meso-2,6-diaminopimeloyl-D-alanyl-D-alanine + UDP-N-acetyl-alpha-D-glucosamine = di-trans,octa-cis-undecaprenyl diphospho-[N-acetyl-alpha-D-glucosaminyl-(1->4)]-N-acetyl-alpha-D-muramoyl-L-alanyl-D-glutamyl-meso-2,6-diaminopimeloyl-D-alanyl-D-alanine + UDP + H(+) [RHEA:31227]
  Location: Cell membrane; Peripheral membrane protein; Cytoplasmic side
  Evidence for the pathway: by sequence model
Member: Glutamate racemase, gene murI (Teth514_0527), UniProt B0K3R0, EC 5.1.1.3
  L-glutamate = D-glutamate [RHEA:12813]
  Evidence for the pathway: by sequence model

Pathway: peptidoglycan biosynthesis (cell wall biogenesis) in Thermoanaerobacter sp. (strain X514).
